A pathway in Homo sapiens.

How the pathway is wired:
- BDNF binds NGFR
- (EPHB1, EPHB2, EPHB3, EPHB4, EPHB6) leads to NGFR (dashed line)
- (EPHB1, EPHB2, EPHB3, EPHB4, EPHB6) leads to ARF1 (dashed line)
- (EPHB1, EPHB2, EPHB3, EPHB4, EPHB6) leads to RHOA (dashed line)
- (EPHB1, EPHB2, EPHB3, EPHB4, EPHB6) leads to STAT3 {P} (dashed line)
- ARF1 leads to MMP8 (dashed line)
- MMP8 leads to Invasion (dashed line)
- RHOA leads to Cytokeleton remodeling (dashed line)
- Cytokeleton remodeling leads to Invasion (dashed line)
- STAT3 {P} leads to STAT3 {P} [nucleus]
- STAT3 {P} [nucleus] -> (MMP2, TWIST1, MMP9) (transcription/translation)
- F2RL2 leads to RAC1 (dashed line)
- RAC1 leads to RAC1
- RAC1 leads to (PAK1, PAK2, PAK3, PAK4, PAK5, PAK6)
- (PAK1, PAK2, PAK3, PAK4, PAK5, PAK6) inhibits RHOA
- PIK3CA:PIK3CB:PIK3CD:PIK3R3:PIK3R4:PIK3R5:PIK3R6:PIK3CG complex leads to (AKT2, AKT3, AKT1 {P}) (dashed line)
- (AKT2, AKT3, AKT1 {P}) leads to (AKT3, AKT1 {P}, AKT2)
- (AKT3, AKT1 {P}, AKT2) leads to FOS:JUN complex
- FOS:JUN complex -> (TWIST1, CDH11) (transcription/translation)

Also drawn, without a connecting line: MMP2; MMP9

Members (39): AKT2, AKT3, CDH11, NGEF, FOS, EPHB1, MMP9, MMP2, PIK3CA, PIK3CB, PIK3CD, PIK3R3, PIK3R4, PIK3R5, PIK3R6, TIAM1, TRIO, MMP8, TWIST1, PIK3CG, ARF1, RAC1, PAK1, AKT1, BDNF, F2RL2, JUN, RHOA, STAT3, NGFR, EPHB2, EPHB3, EPHB4, EPHB6, PAK2, PAK3, PAK4, PAK5, PAK6

This is the pathway: Neural crest cell migration during development
Organism: Homo sapiens. WikiPathways WP4564.
Classified as: brain-derived neurotrophic factor signaling pathway; signaling pathway; migratory neural crest cell

During normal neuronal development, neural crest cells participate in migration and invasion processes. The growth factor BDNF binds to and activates NGFR (p75NTR) in various contexts, invoking signaling pathways that lead to transcriptional activation in the nucleus.  Also see the closely related pathway, "Neural crest cells in cancer" (WP4565).

Diagram labels: Increased level of EMT markers; Nucleus; Cytoplasm
References:
- Wislet S et al. (2018) From Neural Crest Development to Cancer and Vice Versa: How p75NTRand (Pro)neurotrophins Could Act on Cell Migration and Invasion? Front Mol Neurosci. PMID 30190671